Pathway figure: Shifts in principal plant metabolites and metabolic pathways in response to increased atmospheric CO2 concentrations reported in 17 ecometabolomic studies
Paper: Ecometabolomics for a Better Understanding of Plant Responses and Acclimation to Abiotic Factors Linked to Global Change. Jordi Sardans, et al. Metabolites. 2020 Jun;10(6):239. PMC7345909, F3

Caption: Shifts in principal plant metabolites and metabolic pathways in response to increased atmospheric CO2 concentrations reported in 17 ecometabolomic studies. The numbers within the squares are the numbers of reports describing changes in photosynthetic tissue metabolite concentration and/or pathway activity under elevated atmospheric CO2 concentrations. Red numbers within red squares indicate significant increases; black numbers within black squares indicate significant decreases. Red arrows indicate upregulation of the metabolic pathway.
